PLK4
Type: protein
Organism: Homo sapiens
Identifier: O00444
Protein name: Serine/threonine-protein kinase PLK4

Curated causal relations that act on it:
- PLK4 (Serine/threonine-protein kinase PLK4) up-regulates PLK4 by phosphorylation at Ser305 (SSTSISGsLFDKRRL).
  Evidence (PMID 20032307; Homo sapiens): Autophosphorylation probably plays a role in the process of centriole duplication, because mimicking s305 phosphorylation enhances the ability of overexpressed plk4 to induce centriole amplification. Importantly, we show that s305-phosphorylated plk4 is specifically sequestered at the centrosome contrary to the nonphosphorylated form.